Pathway figure: Posttranslational Modifications and Related Molecular Mechanisms in Diabetic Nephropathy
Paper: An Overview of the Posttranslational Modifications and Related Molecular Mechanisms in Diabetic Nephropathy. Yu Cao, et al. Front Cell Dev Biol. 2021;9:630401. PMC8193943, F1
Automatic matches of the figure's words to Homo sapiens gene names (unchecked): CDK8, CDK9, TRAF6, SMAD2, SMAD4, SMURF2, SMURF1, SMAD6, SMAD7, NEDD4L
Automatic matches of the figure's words to Mus musculus gene names (unchecked): Cdk8, Cdk9, Traf6, Smad2, Smad4, Smurf2, Smurf1, Smad6, Smad7, Nedd4l

Caption: The regulation of TGF-β via canonical and non-canonical pathways. In the canonical pathway, binding of TGF-β ligand to TGF-βR induces the phosphorylation of SMAD2/3. Phosphorylated SMAD2/3 forms a complex with SMAD4 and then translocates to the nucleus. Once it enters the nucleus, the SMAD2/3–SMAD4 complex binds to other transcriptional co-factors, which initiates the transcription of TGF-β target genes and the expression of SMAD7. SMAD7 recruits SMURF1 and SMURF2 to the TGF-βR and induces its proteasome-dependent degradation, which eventually weakens the TGF-β signaling. Inside the nucleus, the linker region of SMAD2/3 is phosphorylated by CDK8 and CDK9, enhancing the TGF-β signaling by promoting the binding of SMAD2/3 to other transcriptional coactivators. The GSK-3β-phosphorylated SMAD2/3 can be recognized by NEDD4-L and then undergo the ubiquitin-mediated degradation, thereby attenuating the TGF-β signaling. In the non-canonical pathway, binding of the TGF-β ligand to its receptor promotes the binding of TRAF6 to the TGF-βRs. TRAF6-induced autoubiquitylation of TGF-βRs activates TAK1, which further triggers the downstream p38 and JNK pathways. TGF-β, transforming growth factor β; TGF-βR, TGF-β receptor; SMAD; SMURF, SMAD ubiquitylation regulatory factor; CDK, cyclin-dependent kinase; GSK-3β, glycogen synthase kinase-3β; NEDD4-L, neural precursor cell expressed developmentally down-regulated 4-like; TRAF6, TNF receptor-associated factor; TAK1, transforming-growth-factor-β-activated kinase; JNK, c-JUN N-terminal kinase.
